probable transcriptional regulator (PA0217); also called mdcR

Organism: Pseudomonas aeruginosa PAO1
Location: Cytoplasmic
General function: regulation of transcription, DNA-templated
Specific function: sequence-specific DNA binding transcription factor activity